Cross-Talks Among Bone Morphogenetic Protein (BMP) Signaling and Other Prominent Pathways Involved in Neural Differentiation
The Cross-Talks Among Bone Morphogenetic Protein (BMP) Signaling and Other Prominent Pathways Involved in Neural Differentiation. Asma Manzari-Tavakoli, et al. Front Mol Neurosci. 2022;15:827275. PMC8965007, F1

The BMP signaling pathways. (1) The BMP Smad-dependent (canonical) pathway: BMPs bind type II receptor and constitutively active type I receptor, which trans-phosphorylate and activate Smad1/5/8 (R-Smads). Phosphorylated Smad1/5/8 binds with Smad4, which translocate to the nucleus and regulate BMP downstream target genes. (2) The BMP Smad-independent (non-canonical) pathway: BMPs ligands activate the non-canonical pathway through TAK1, MKK3, and p38 mitogen activated protein kinase (MAPK). (3) BMP antagonists (Noggin) bind to BMPs ligands and prevent BPMs from binding to their receptors.
